lipid-dependent phytate biosynthesis I (via Ins(1,4,5)P3)

Organism: Arabidopsis thaliana
Source: AraCyc 15.0

Reaction steps:
1. D-myo-inositol (1,4,5)-trisphosphate + ATP => H+ + D-myo-inositol (1,4,5,6)-tetrakisphosphate + ADP (EC 2.7.1.151; 2.7.1.151-RXN)
   enzyme: polyphosphate 6-kinase, encoded by IPK2α (AT5G07370.2); Km D-myo-inositol (1,4,5)-trisphosphate 14.6 µM; evidence: experimental, PMID 12226109. Note: Other kinetic parameters for the recombinant (E.coli) AtIpk2α with respect to Ins(1,4,5)P3 are: Vmax 0.052 μmol.min^-1.min^-1.mg protein^-1 and Vmax/Km 0.0036 [PMID 12226109].
   enzyme: inositol-polyphosphate multikinase, encoded by AT5G07370.1; evidence: computational
   enzyme: polyphosphate 6-kinase, encoded by IPK2β (AT5G61760.1); evidence: experimental, PMID 12226109, 16107538
2. D-myo-inositol (1,4,5,6)-tetrakisphosphate + ATP => H+ + D-myo-inositol 1,3,4,5,6-pentakisphosphate + ADP (EC 2.7.1.151; RXN-7162)
   enzyme: polyphosphate 3-kinase, encoded by IPK2β (AT5G61760.1); evidence: experimental, PMID 12226109, 16107538
   enzyme: inositol-polyphosphate multikinase, encoded by AT5G07370.1; evidence: computational
   enzyme: polyphosphate 3-kinase, encoded by IPK2α (AT5G07370.2); Km D-myo-inositol (1,4,5,6)-tetrakisphosphate 31.7 µM; evidence: experimental, PMID 12226109. Note: Other kinetic parameters for the recombinant (E.coli) AtIpk2α with respect to Ins(1,4,5,6)P4 are: Vmax 0.116 μmol.min^-1.min^-1.mg protein^-1 and Vmax/Km 0.0037 [PMID 12226109].
3. D-myo-inositol 1,3,4,5,6-pentakisphosphate + ATP => H+ + phytate + ADP (EC 2.7.1.158; RXN-7163)
   enzyme: inositol-pentakisphosphate 2-kinase, encoded by AT1G59312.1, AT1G58643.1, AT1G22100.1, AT1G59171.1, AT1G58936.1; evidence: computational
   enzyme: polyphosphate 2-kinase, encoded by IPK1 (AT5G42810.1); Km D-myo-inositol 1,3,4,5,6-pentakisphosphate 4.3 µM; evidence: experimental, PMID 16107538. Note: Other kinetic parameters for the recombinant (E.coli) AtIpk1 with respect to Ins(1,3,4,5,6)P5 are: Vmax 0.200 μmol.min^-1.min^-1.mg protein^-1 (see supplementary data of [PMID 16107538]).
4. D-myo-inositol (1,4,5,6)-tetrakisphosphate + ATP => H+ + D-myo-inositol (1,2,4,5,6)-pentakisphosphate + ADP (EC 2.7.1; RXN-7182)
   enzyme: AT1G59171.1, encoded by AT1G59171.1; evidence: computational
   enzyme: AT1G58936, encoded by AT1G58936.1; evidence: computational
   enzyme: AT1G22100, encoded by AT1G22100.1; evidence: computational
   enzyme: polyphosphate 2-kinase, encoded by IPK1 (AT5G42810.1); Km D-myo-inositol (1,4,5,6)-tetrakisphosphate 7.6 µM; evidence: experimental, PMID 16107538. Note: Other kinetic parameters for the recombinant (E.coli) AtIpk1 with respect to Ins(1,4,5,6)P4 are: Vmax 0.104 μmol.min^-1.min^-1.mg protein^-1 (see supplementary data of [PMID 16107538]).
   enzyme: AT1G58643, encoded by AT1G58643.1; evidence: computational
   enzyme: AT1G59312, encoded by AT1G59312.1; evidence: computational
   follows step 1

Genes (8): IPK2a, IPK2BETA, AT1G59312, AT1G58643, IPK1, AT1G22100, AT1G59171, AT1G58936

Identifier: PWY-4541
Synonyms: lipid-dependent phytic acid biosynthesis I (via Ins(1,4,5)P3); lipid-dependent InsP6 biosynthesis I (via Ins(1,4,5)P3)
Pathway class: Cyclitols Biosynthesis; Cyclitol Degradation
Part of: superpathway of lipid-dependent phytate biosynthesis
Linked pathways: D-myo-inositol 1,3,4,5,6-pentakisphosphate -> lipid-dependent phytate biosynthesis II (via Ins(1,3,4)P3); D-myo-inositol (1,4,5)-trisphosphate -> phospholipases
Evidence: experimental
References: PMID 16107538

Summary:
General Information: Phytate (phytic acid) is the most abundant myo-inositol phosphate (hexakisphosphate) in plant cells. Phytate serves as a storage form of myo-inositol, phosphate and mineral nutrients for utilization during seed germination and seedling growth. It is deposited within single-membrane storage organelles referred to as protein bodies and is usually present as mixed complexes with minerals (K+, Mg2+, Ca2+, Fe2+, Zn2+) known as phytin [PMID 11590064, 8744268]. Up to 80% of the total seed phosphorus is stored in phytin [PMID 15700415]. Although phytate is found in large quantities in seeds, it is also present in other plant tissues and organs such as pollen, roots, tuber and turions (for review see [PMID 14568069]). The potential of phytate to form very stable complexes with mineral and proteins confers upon this molecule its notorious antinutritional properties. Humans and monogastric animals lack the hydrolytic phytases in their digestive tract. Therefore, the high concentrations of phytate in food grains and its ability to chelate mineral cations compromise mineral absorption. Undigested phytate in animal waste also contributes to eutrophication and environmental phosphorus pollution [PMID 11590064, 11906835]. Currently, little is known of the biosynthesis of phytate. There appears to be several routes of synthesis: a lipid-dependent route which uses Ins(1,4,5)P3 produced from phosphatidylinositol 4,5-biphosphate hydrolysis by phospholipase C (see phospholipases), and a lipid-independent route relying on the phosphorylation of myo-inositol or Ins(3)P.

This Pathway in Plants: In this pathway, phytate is obtained from the successive phosphorylation of Ins(1,4,5)P3. This latter compound is released from PtdIns(4,5)P2 (phosphatidylinositol 4,5-biphosphate) by the action of a specific phospholipase C. The following phosphorylation steps are catalyzed by two enzymes: an Ins(1,4,5)P3 3-/5-/6-kinase, which in Arabidopsis thaliana is encoded by two genes, AtIPK2α andAtIPK2β; and an inositol polyphosphate 2-kinase, encoded by the Arabidopsis AtIPK1 gene. All of these proteins can catalyze the conversion of several inositol phosphates.
